Fructose and mannose metabolism (SABIO-RK pathway)

1. GDPmannose + n Mannan <-> GDP + n+1 Mannan
2. 2 NAD+ + H2O + GDPmannose <-> 2 NADH + 2 H+ + GDP-D-mannuronate
3. NADP+ + D-Sorbitol <-> H+ + NADPH + alpha-D-Glucose
   alcohol dehydrogenase (NADP+) (EC 1.1.1.2): Mus musculus
4. FAD + D-Sorbitol <-> L-Sorbose + FADH2
5. Protein N-phosphohistidine + D-Sorbitol <-> Protein histidine + D-Sorbitol 6-phosphate
6. L-Fuculose 1-phosphate <-> Glycerone phosphate + L-Lactaldehyde
   L-fuculose-phosphate aldolase (EC 4.1.2.17): Escherichia coli fucA (P0AB87)
7. L-Rhamnose <-> L-Rhamnulose
   L-rhamnose isomerase (EC 5.3.1.14): Escherichia coli
8. ATP + L-Fucose <-> ADP + L-Fucose 1-phosphate
9. NADP+ + GDP-D-rhamnose <-> H+ + NADPH + GDP-4-dehydro-D-rhamnose
10. D-Fuconate <-> H2O + 2-Dehydro-3-deoxy-D-fuconate
11. Protein N-phosphohistidine + L-Sorbose <-> Protein histidine + Sorbose 1-phosphate
   protein-Npi-phosphohistidine---L-sorbose phosphotransferase (EC 2.7.1.206): Klebsiella pneumoniae sorB (P37081)
12. Protein N-phosphohistidine + Sorbitol <-> Protein histidine + D-Sorbitol 6-phosphate
13. Protein N-phosphohistidine + D-Mannitol <-> D-Mannitol 1-phosphate + Protein histidine
   protein-Npi-phosphohistidine---D-mannitol phosphotransferase (EC 2.7.1.197): Escherichia coli mtlA (P00550)
   activators (+): Phosphoenolpyruvate
14. H+ + NADPH + Glucose <-> NADP+ + Sorbitol
   alcohol dehydrogenase (NADP+) (EC 1.1.1.2): Homo sapiens AKR1A1 (P14550)
   With NAD(+) or NADP(+) as acceptor (EC 1.1.1): Arabidopsis thaliana AKR4C9 (Q0PGJ6)
   aldehyde reductase (EC 1.1.1.21): Homo sapiens
15. GDP-D-mannose <-> H2O + n+1 GDP-4-dehydro-D-rhamnose
16. GDP-D-mannose + 1,4-beta-D-Mannan <-> GDP + 1,4-beta-D-Mannan
17. NADP+ + D-Sorbitol 6-phosphate <-> H+ + NADPH + Sorbose 1-phosphate
18. ATP + L-Rhamnulose <-> ADP + L-Rhamnulose 1-phosphate
   rhamnulokinase (EC 2.7.1.5): Escherichia coli
   activators (+): Mg2+
19. GTP + L-Fucose 1-phosphate <-> Diphosphate + GDP-L-fucose
   fucose-1-phosphate guanylyltransferase (EC 2.7.7.30): Sus scrofa FPGT (B9TRW8)
20. H2O + D-Mannitol 1-phosphate <-> Phosphate + D-Mannitol
   mannitol-1-phosphatase (EC 3.1.3.22): Streptococcus bovis
   activators (+): HPr S46D
21. NADP+ + Sorbitol <-> H+ + NADPH + L-Sorbose
22. NADP+ + Sorbitol <-> H+ + NADPH + alpha-D-Glucose
23. FAD + Sorbitol <-> L-Sorbose + FADH2
24. NAD+ + D-Mannitol <-> NADH + H+ + D-Fructose
   L-iditol 2-dehydrogenase (EC 1.1.1.14): Bos taurus SORD (Q58D31); Ovis aries SORD (P07846); Rattus norvegicus Sord (P27867)
   mannitol 2-dehydrogenase (EC 1.1.1.67): Aspergillus fumigatus AFUA_4G14450 (Q4WQY4)
   activators (+): NaCl
25. ATP + D-Fructose <-> beta-D-Fructose 6-phosphate + ADP
26. ATP + D-Fructose <-> ADP + D-Fructose 1-phosphate
   ketohexokinase (EC 2.7.1.3): Bos taurus KHK (Q0II75); Homo sapiens KHK (P50053); Rattus norvegicus Khk (Q02974)
   6-phosphofructokinase (EC 2.7.1.11): Aeropyrum pernix APE_0012 (Q9YG89)
   activators (+): K+; Phosphocreatine
   inhibitors (-): D-Tagatose; GDP
   cofactors: K+; Mg2+
27. beta-D-Fructose 6-phosphate + ATP <-> ADP + D-Fructose 2,6-bisphosphate
28. ATP + D-Fructose 1-phosphate <-> ADP + D-Fructose 1,6-bisphosphate
   6-phosphofructokinase (EC 2.7.1.11): Escherichia coli; Saccharomyces pastorianus
   1-phosphofructokinase (EC 2.7.1.56): Clostridium difficile; Clostridium pasteurianum; Haloarcula vallismortis; Pseudomonas doudoroffii
   cofactors: Mg2+